A KEGG ortholog group

[Functional classification]
* KEGG Orthology (KO) > Brite Hierarchies > Protein families: metabolism > Glycosyltransferases
* Enzymes > 2. Transferases > 2.4  Glycosyltransferases > 2.4.1  Hexosyltransferases > 2.4.1.135  galactosylgalactosylxylosylprotein 3-beta-glucuronosyltransferase
* Glycosyltransferases > Glycan extension > O-Glycan

Name of this ortholog: beta-1,3-glucuronyltransferase S
KEGG ortholog K10812
Symbol: GlcAT-S
EC: 2.4.1.135, 2.4.1.-

[Genes in model organisms]
* Drosophila melanogaster (fruit fly): GlcAT-S

[Cross-references]
* GO: 0015018 0046987 0046988 0046989
* CAZy: GT43

[References]
* Kim BT et al. Identification and characterization of three Drosophila melanogaster glucuronyltransferases responsible for the synthesis of the conserved glycosaminoglycan-protein linkage region of proteoglycans. Two novel homologs exhibit broad specificity toward oligosaccharides from proteoglycans, glycoproteins, and glycosphingolipids. J Biol Chem 278:9116-24 (2003) doi:10.1074/jbc.M209344200
